Data on one enzyme class from the literature (BRENDA) (part 1 of 4)
Reaction: 10-formyltetrahydrofolate + N1-(5-phospho-D-ribosyl)glycinamide = tetrahydrofolate + N2-formyl-N1-(5-phospho-D-ribosyl)glycinamide
Natural substrates and products in Homo sapiens: 10-formyltetrahydrofolate + 5-phospho-D-ribosylglycinamide -> tetrahydrofolate + 5'-phosphoribosyl-N-formylglycinamide (essential enzyme in DNA synthesis, third enzyme in de novo purine biosynthesis pathway) [Caperelli 1992, Chen 1992, Inglese 1990, Caperelli 1989, Warren 1996, Sanghani 1997, Caperelli 1997, Antle 1999, Gooljarsingh 2001]; 10-formyltetrahydrofolate + 5-phospho-D-ribosylglycinamide -> tetrahydrofolate + 5'-phosphoribosyl-N-formylglycinamide [Habeck 1994, Shim 1998]; 10-formyltetrahydrofolate + N1-(5-phospho-D-ribosyl)glycinamide -> tetrahydrofolate + N2-formyl-N1-(5-phospho-D-ribosyl)glycinamide [Deis 2016, Xing 2017, Batool 2017]
Substrates and products in Homo sapiens: 10-formyltetrahydrofolate + 5-phospho-D-ribosylglycinamide -> tetrahydrofolate + 5'-phosphoribosyl-N-formylglycinamide [Caperelli 1992, Chen 1992, Inglese 1990, Caperelli 1989, Warren 1996, Sanghani 1997, Caperelli 1997, Antle 1999, Gooljarsingh 2001]; 10-formyltetrahydrofolate + carbocyclic beta-glycinamide ribonucleotide -> tetrahydrofolate + formyl glycinamide ribonucleotide [Caperelli 1992, Caperelli 1989, Antle 1999]; 3 activities in a multifunctional protein, posessing glycinamide ribonucleotide synthetase, glycinamide ribonucleotidetransformylase and aminoimidazole ribonucleotide synthetase [Chen 1992, Inglese 1990]; 10-formyl-5,8-dideazafolate + carbocyclic beta-glycinamide ribonucleotide -> 5,8-dideazafolate + N-formyl carbocyclic beta-glycinamide ribonucleotide [Inglese 1990, Sanghani 1997, Antle 1999]; trifunctional enzyme, GAR synthetase, aminoimidazole ribonucleotide synthetase and GAR transformylase [Sanghani 1997, Caperelli 1997, Shim 1998]; 10-formyltetrahydrofolate + O-phosphonate carbocyclic glycinamide ribonucleotide -> tetrahydrofolate + O-phosphonate-ribosyl-N-formylglycinamide [Antle 1999]; alpha-glycinamide ribonucleotide and glycinamide ribonucleotide nucleoside are neither substrates for no inhibitors [Antle 1999]; 10-formyl-5,8-dideazafolate + beta-glycinamide ribonucleotide -> 5,8-dideazafolate + N-formyl beta-glycinamide ribonucleotide [Lee 2003]; 10-formyl-5,8-dideazafolate + N1-(5-phospho-D-ribosyl)glycinamide -> ? [Manieri 2007]; 10-formyltetrahydrofolate + N1-(5-phospho-D-ribosyl)glycinamide -> tetrahydrofolate + N2-formyl-N1-(5-phospho-D-ribosyl)glycinamide [Manieri 2007, Deng 2008, DeMartino 2008, Connelly 2013]; beta-glycinamide ribonucleotide + 10-formyltetrahydrofolate -> ? [Manieri 2007]; beta-glycinamide ribonucleotide + ATP + formate -> beta-formylglycinamide ribonucleotide + ADP (assay at 25°C) [McGuire 2009]
Cofactors in Homo sapiens: folate [Manieri 2007, Deng 2008, DeMartino 2008]; 10-formyltetrahydrofolate (binding structure and formyl transfer structure and mechanism analysis, overview) [Connelly 2013]
Metals and ions in Homo sapiens: lometrexol [Liu 2014a]
Inhibitors (-) in Homo sapiens: 5,10-dideaza-5,6,7,8-tetrahydrofolate [Chen 1992]; 5,10-dideazatetrahydrofolate [Chen 1992, Sanghani 1997, Antle 1999, Habeck 1994]; 10-Acetyl-5,8-dideazafolate [Caperelli 1989, Caperelli 1997]; 2',5'-thiophene dideazatetrahydrofolate (LY309887, diastereomer B) [Sanghani 1997]; (alpha,beta)-hydroxyacetamide ribonucleotide [Caperelli 1997]; 2',3'-dideoxy-2',3'-didehydro-carbocyclic glycinamide ribonucleotide [Antle 1999]; 2',3'-dideoxy-carbocyclic glycinamide ribonucleotide [Antle 1999]; 5'-phosphonate carbocyclic glycinamide ribonucleotide [Antle 1999]; (6R)-5,10-dideazatetrahydrofolate (lometrexol) [Habeck 1994]; (6R)-dideazatetrahydrofolate diglutamate (LY235340) [Habeck 1994]; (6R)-dideazatetrahydrofolate pentaglutamate (LY235542) [Habeck 1994]; (6R)-dideazatetrahydrofolate tetraglutamate (LY266978) [Habeck 1994]; (6R)-dideazatetrahydrofolate triglutamate (LY235337) [Habeck 1994]; (6S)-dideazatetrahydrofolate (LY243246) [Habeck 1994]; 2',5'-furan-dideazatetrahydrofolate (LY222306) [Habeck 1994]; 2',5'-thiophene dideazatetrahydrofolate (LY309886, diastereomer A; LY309887, diastereomer B) [Habeck 1994]; 10-(trifluoroacetyl)-5,10-dideazaacyclic-5,6,7,8-tetrahydrofolic acid (specifically inhibits recombinant GAR Tfase, inactive against other folate-dependent enzymes, potent inhibitor of tumor cell proliferation) [Zhang 2003]; LY231514 (antitumor activity may result from simultaneous and multiple inhibition of several key folate-requiring enzymes via its polyglutamated metabolites) [Shi 1997]; LY231514 monoglutamate [Shi 1997]; LY231514 pentaglutamate [Shi 1997]; 10-CF3CO-DDACTHF [Cheng 2005a, DeMartino 2008]; 10-formyl-DDACTHF [Cheng 2005a, DeMartino 2008]; 10-methanesulfonyl-5-DACTHF [Cheng 2005a]; 10-methanesulfonyl-DDACTHF [Cheng 2005a]; 10-methylthio-DDACTHF [Cheng 2005a, DeMartino 2008]; DDACTHF [Cheng 2005a, Chong 2005, DeMartino 2008]; 10-trifluoroacetyl-DDACTHF [Chong 2005]; 4-carbamoyl-2-[4-[4-(2,4-diamino-6-oxo-1,6-dihydropyrimidin-5-yl)-1-(2,2,2-trifluoroacetyl)butyl]benzoylamino]butyric acid [Chong 2005]; 4-carbamoyl-4-[4-[4-(2,4-diamino-6-oxo-1,6-dihydropyrimidin-5-yl)-1-(2,2,2-trifluoroacetyl)butyl]benzoylamino]butyric acid [Chong 2005]; N-[4-[5-(2,4-diamino-6-oxo-1,6-dihydropyrimidin-5-yl)-2-(2,2,2-trifluoroacetyl)pentyl]benzoyl]-L-glutamic acid (effective inhibitor) [Cheng 2005b]; N-([4-[(2-amino-4-oxo-4,7-dihydro-3H-pyrrolo[2,3-d]pyrimidin-6-yl)methyl]phenyl]carbonyl)glutamic acid [Deng 2008]; N-([4-[2-(2-amino-4-oxo-4,7-dihydro-3H-pyrrolo[2,3-d]pyrimidin-6-yl)ethyl]phenyl]carbonyl)glutamic acid [Deng 2008]
Inhibitors (-) in Homo sapiens: N-[4-[2-[(6R)-2-amino-3,4,5,6,7,8-hexahydro-4-oxopyrido[2,3-d]pyrimidin-6-yl]ethyl]benzoyl]-L-glutamic acid [Deng 2008, DeMartino 2008]; N-{4-[4-(2-amino-4-oxo-4,7-dihydro-3H-pyrrolo[2,3-d]pyrimidin-6-yl)butyl]benzoyl}-L-glutamic acid [Deng 2008]; N-{4-[5-(2-amino-4-oxo-4,7-dihydro-3H-pyrrolo[2,3-d]pyrimidin-6-yl)pentyl]benzoyl}-L-glutamic acid [Deng 2008]; N-{4-[6-(2-amino-4-oxo-4,7-dihydro-3H-pyrrolo[2,3-d]pyrimidin-6-yl)hexyl]benzoyl}-L-glutamic acid [Deng 2008]; pemetrexed [Deng 2008, Deis 2016, Xing 2017]; (S)-2-(((4R)-4-(2,4-diamino-6-oxo-1,6-dihydropyrimidin-5-yl)-1-(methylthio)butyl)benzamido)pentanedioic acid [DeMartino 2008]; (S)-2-(4((S)-4-(2,4-diamino-6-oxo-1,6-dihydropyrimidin-5-yl)-1-hydroxybutyl)benzamido)pentanedioic acid [DeMartino 2008]; (S)-2-(4((S)-4-(2,4-diamino-6-oxo-1,6-dihydropyrimidin-5-yl)-1-methoxybutyl)benzamido)pentanedioic acid [DeMartino 2008]; (S)-2-(4-(2-(3-(2,4-diamino-6-oxo-1,6-dihydropyrimidin-5-yl)propyl)-1,3-dithian-2-yl)benzamido)pentanedioic acid [DeMartino 2008]; 5,10-dideaza-5,6,7,8-tetrahydrofolic acid [DeMartino 2008]; AG2034 [DeMartino 2008]; AG2037 [DeMartino 2008]; LY309887 [DeMartino 2008]; N-([4-[(1R)-4-(2,4-diamino-6-oxo-1,6-dihydropyrimidin-5-yl)-1-hydroxybutyl]phenyl]carbonyl)glutamic acid [DeMartino 2008]; N-([4-[(1R)-4-(2,4-diamino-6-oxo-1,6-dihydropyrimidin-5-yl)-1-methoxybutyl]phenyl]carbonyl)glutamic acid [DeMartino 2008]; N-([4-[(1S)-4-(2,4-diamino-6-oxo-1,6-dihydropyrimidin-5-yl)-1-(methylsulfanyl)butyl]phenyl]carbonyl)glutamic acid [DeMartino 2008]; N-(4-[[(2,4-diaminopteridin-6-yl)methyl](methyl)amino]benzoyl)-gamma-glutamyl-gamma-glutamyl-gamma-glutamyl-gamma-glutamylglutamic acid [McGuire 2009]; N-(4-[[(2,4-diaminopteridin-6-yl)methyl](methyl)amino]benzoyl)-gamma-glutamyl-gamma-glutamylglutamic acid [McGuire 2009]; N-(4-[[(2,4-diaminopteridin-6-yl)methyl](methyl)amino]benzoyl)glutamic acid [McGuire 2009]; N-([5-[2-(2,4-diaminoquinazolin-6-yl)ethyl]-2,3-dihydrothiophen-2-yl]carbonyl)-4-methylideneglutamic acid [McGuire 2009]; N-[4-[2-(2,4-diamino-7H-pyrrolo[2,3-d]pyrimidin-5-yl)ethyl]benzoyl]-4-methylideneglutamic acid [McGuire 2009]; N-[4-[2-(2,4-diaminopyrido[3,2-d]pyrimidin-6-yl)ethyl]benzoyl]-4-methylideneglutamic acid [McGuire 2009]; N-[4-[2-(2,4-diaminoquinazolin-6-yl)ethyl]-2-fluorobenzoyl]-4-methylideneglutamic acid [McGuire 2009]; N-[4-[2-(2,4-diaminoquinazolin-6-yl)ethyl]benzoyl]-4-methylideneglutamic acid [McGuire 2009]; N-[4-[2-(2-amino-4-methylquinazolin-6-yl)ethyl]benzoyl]-4-methylideneglutamic acid [McGuire 2009]
Inhibitors (-) in Homo sapiens: N-(4-[3-(2-amino-4-oxo-3,4-dihydrothieno[2,3-d]pyrimidin-6-yl)-propyl]benzoyl)-L-glutamic acid (dual inhibition of glycinamide ribonucleotide formyltransferase and, likely, 5-amino-4-imidazole carboxamide ribonucleotide formyltransferase, resulting in potent growth inhibition of human tumor cells KB and IGROV1 that express folate receptors) [Deng 2009]; N-(4-[4-(2-amino-4-oxo-3,4-dihydrothieno[2,3-d]pyrimidin-6-yl)-butyl]benzoyl)-L-glutamic acid (dual inhibition of glycinamide ribonucleotide formyltransferase and, likely, 5-amino-4-imidazole carboxamide ribonucleotide formyltransferase, resulting in potent growth inhibition of human tumor cells KB and IGROV1 that express folate receptors) [Deng 2009]; N-(4-[5-(2-amino-4-oxo-3,4-dihydrothieno[2,3-d]pyrimidin-6-yl)-pentyl]benzoyl)-L-glutamic acid (dual inhibition of glycinamide ribonucleotide formyltransferase and, likely, 5-amino-4-imidazole carboxamide ribonucleotide formyltransferase, resulting in potent growth inhibition of human tumor cells KB and IGROV1 that express folate receptors) [Deng 2009]; N-(4-[6-(2-amino-4-oxo-3,4-dihydrothieno[2,3-d]pyrimidin-6-yl)-hexyl]benzoyl)-L-glutamic acid (dual inhibition of glycinamide ribonucleotide formyltransferase and, likely, 5-amino-4-imidazole carboxamide ribonucleotide formyltransferase, resulting in potent growth inhibition of human tumor cells KB and IGROV1 that express folate receptors) [Deng 2009]; 10-formyl-5,10-dideaza-5,6,7,8-tetrahydrofolic acid [Connelly 2013]; lometrexol (i.e. (6R)-5,10-dideaza-5,6,7,8-tetrahydrofolic acid) [Connelly 2013]; inhibitor design and evalutaion of cofactor analogues, C10 substitution and stereochemistry, pteridine-binding pocket structure and ligand binding, modeling, overview [Connelly 2013]; N-[(5-[2-[(6R)-2-amino-4-oxo-3,4,5,6,7,8-hexahydropyrido[2,3-d]pyrimidin-6-yl]ethyl]-4-methylthiophen-2-yl)carbonyl]glutamic acid (modeling) [Connelly 2013]; N-[(5-[2-[(6R)-2-amino-4-oxo-3,4,5,6,7,8-hexahydropyrido[2,3-d]pyrimidin-6-yl]ethyl]thiophen-2-yl)carbonyl]glutamic acid (modeling) [Connelly 2013]; N-[(5-[2-[(6S)-2-amino-4-oxo-4,6,7,8-tetrahydro-3H-pyrimido[5,4-b][1,4]thiazin-6-yl]ethyl]thiophen-2-yl)carbonyl]glutamic acid (modeling) [Connelly 2013]; N-[4-[(1R)-4-(2,4-diamino-6-oxo-1,6-dihydropyrimidin-5-yl)-1-(methylsulfanyl)butyl]benzoyl]glutamic acid (binding structure analysis, modeling, overview) [Connelly 2013]; N-[4-[(1S)-4-(2,4-diamino-6-oxo-1,6-dihydropyrimidin-5-yl)-1-(methylsulfanyl)butyl]benzoyl]glutamic acid (binding structure analysis, modeling, overview) [Connelly 2013]
Inhibitors (-) in Homo sapiens: N-[4-[4-(2,4-diamino-6-oxo-1,6-dihydropyrimidin-5-yl)-1-(methylsulfanyl)butyl]benzoyl]glutamic acid [Connelly 2013]; N-[4-[6-(2,4-diamino-6-oxo-1,6-dihydropyrimidin-5-yl)-1,1,1-trifluoro-2-oxohexan-3-yl]benzoyl]glutamic acid [Connelly 2013]; permetrexed [Connelly 2013]; 1-[2-(2-amino-4-oxo-4,7-dihydro-3H-pyrrolo[2,3-d]pyrimidin-6-yl)-acetyl]-piperidine-4-carboxylic acid (pyridin-3-ylmethyl)-amide [Liu 2015]; 2-(2-amino-4-oxo-4,7-dihydro-3H-pyrrolo[2,3-d]pyrimidin-6-yl)-N-[[(pyridin-3-ylmethyl)-carbamoyl]-methyl]-acetamide [Liu 2015]; 3-[2-(2-amino-4-oxo-4,7-dihydro-3H-pyrrolo[2,3-d]pyrimidin-6-yl)-acetylamino]-N-pyridin-3-ylmethyl-propionamide [Liu 2015]; 4-([2-(2-amino-4-oxo-4,7-dihydro-3H-pyrrolo[2,3-d]pyrimidin-6-yl)-acetylamino]-methyl)-N-pyridin-3-ylmethyl-benzamide (inhibition of thymidylate synthase, as well as glycinamide ribonucleotide formyltransferase and ribonucleotide formyltransferase. Growth inhibition of 4-([2-(2-amino-4-oxo-4,7-dihydro-3H-pyrrolo[2,3-d]pyrimidin-6-yl)-acetylamino]-methyl)-N-pyridin-3-ylmethyl-benzamide toward KB cells results in cytotoxicity and G1/G2-phase accumulation, and is partially protected by excess thymidine and adenosine, but is completely reversed in the combination of thymidine and adenosine) [Liu 2015]; 4-[2-(2-amino-4-oxo-4,7-dihydro-3H-pyrrolo[2,3-d]pyrimidin-6-yl)-acetylamino]-cyclohexanecarboxylic acid (pyridin-3-ylmethyl)-amide [Liu 2015]; 4-[2-(2-amino-4-oxo-4,7-dihydro-3H-pyrrolo[2,3-d]pyrimidin-6-yl)-acetylamino]-N-pyridin-3-ylmethyl-benzamide [Liu 2015]; 4-[2-(2-amino-4-oxo-4,7-dihydro-3H-pyrrolo[2,3-d]pyrimidin-6-yl)-acetylamino]-N-pyridin-3-ylmethyl-butyramide [Liu 2015]; 5-[2-(2-amino-4-oxo-4,7-dihydro-3H-pyrrolo[2,3-d]pyrimidin-6-yl)-acetylamino]-pentanoic acid (pyridin-3-ylmethyl)-amide [Liu 2015]; 6-[2-(2-amino-4-oxo-4,7-dihydro-3H-pyrrolo[2,3-d]pyrimidin-6-yl)-acetylamino]-hexanoic acid (pyridin-3-ylmethyl)-amide [Liu 2015]; synthesis and antitumor activity of a series of 6-substituted pyrrolo[2,3-d]pyrimidines as potential nonclassical antifolates targeting both thymidylate and purine nucleotide biosynthesis, docking study and molecular modeling using the enzyme's crystal structure in complex with compound 10-CF3CO-DDACTHF, PDB ID 1NJS. Growth inhibition of human cancer cells by the inhibitors, IC50 values, overview [Liu 2015]; (S)-2-(4-((2-amino-4-oxo-4,7-dihydro-3H-pyrrolo[2,3-d]pyrimidin-5-yl)methyl)benzamido)pentanedioic acid [Mitchell-Ryan 2013]; (S)-2-(4-(2-(2-amino-4-oxo-4,7-dihydro-3H-pyrrolo[2,3-d]pyrimidin-5-yl)ethyl)benzamido)pentanedioic acid [Mitchell-Ryan 2013]
Inhibitors (-) in Homo sapiens: (S)-2-(4-(3-(2-amino-4-oxo-4,7-dihydro-3H-pyrrolo[2,3-d]pyrimidin-5-yl)propyl)benzamido)pentanedioic acid [Mitchell-Ryan 2013]; (S)-2-(4-(4-(2-amino-4-oxo-4,7-dihydro-3H-pyrrolo[2,3-d]pyrimidin-5-yl)butyl)benzamido)pentanedioic acid [Mitchell-Ryan 2013]; (S)-2-(4-(5-(2-amino-4-oxo-4,7-dihydro-3H-pyrrolo[2,3-d]pyrimidin-5-yl)pentyl)benzamido)pentanedioic acid [Mitchell-Ryan 2013]; (S)-2-(4-(6-(2-amino-4-oxo-4,7-dihydro-3H-pyrrolo[2,3-d]pyrimidin-5-yl)hexyl)benzamido)pentanedioic acid [Mitchell-Ryan 2013]; synthesis of 5-substituted pyrrolo[2,3-d]pyrimidine antifolate inhibitors that acts as a dual inhibitor of GARFTase and AICARFTase, EC 2.1.2.3, principal mechanism of action, overview. 8, with a 4-carbon bridge, is the most active analog and potently inhibits proliferation of folate receptor alpha-expressing Chinese hamster ovary and KB human tumor cells. Molecular modeling and docking studies, overview [Mitchell-Ryan 2013]; (2S)-2-[[4-[(1RS)-1-[(2,4-diaminopteridin-6-yl)methyl]but-3-ynyl]benzoyl]amino]pentanedioic acid [Wang 2013]; lometrexol (i.e. 5,10-dideaza-5,6,7,8-tetrahydrofolate) [Wang 2013]; design and synthesis of series of 6-substituted straight side chain pyrrolo[2,3-d]pyrimidines with varying chain lengths (n = 5-8), non-benzoyl 6-carbon chain pyrrolo[2,3-d]pyrimidine antifolates are inhibitors of cell proliferation, correlating with expression of folate receptors. The compounds show selective cellular uptake via folate receptor-alpha and -beta, associated with high affinity binding and inhibition of de novo purine nucleotide biosynthesis via the enzyme, resulting in potent inhibition against folate receptor-expressing Chinese hamster cells and human KB tumor cells in culture [Wang 2013]; N-(4-[2-(2-amino-3,4-dihydro-4-oxo-7H-pyrrolo[2,3-d]pyrimidin-5-yl)ethyl]benzoyl)-L-glutamic acid [Wang 2013]; N-(5-[N-(3,4-dihydro-2-methyl-4-oxyquinazolin-6-ylmethyl)-N-methyl-amino]-2-thienoyl)-L-glutamic acid [Wang 2013]; N-[4-[3-(2-amino-4-oxo-3,4-dihydrothieno[2,3-d]pyrimidin-6-yl)propyl]benzoyl]-L-glutamic acid [Wang 2013, Wang 2015]; N-[4-[4-(2-amino-4-oxo-3,4-dihydrothieno[2,3-d]pyrimidin-6-yl)butyl]benzoyl]-L-glutamic acid [Wang 2013, Wang 2015, Deis 2016]; N-[6-(2-amino-4-oxo-4,7-dihydro-3H-pyrrolo[2,3-d]pyrimidin-6-yl)hexanoyl]-L-glutamic acid [Wang 2013, Wang 2015]; N-[7-(2-amino-4-oxo-4,7-dihydro-3H-pyrrolo[2,3-d]pyrimidin-6-yl)heptanoyl]-L-glutamic acid [Wang 2013, Wang 2015]; (2S)-2-(((5-(2-((6R)-2-amino-4-oxo-5,6,7,8-tetrahydro-1H-pyrido[2,3-d]-pyrimidin-6-yl)ethyl)thiophene-2-yl)carbonyl)amino)-pentanedioic acid (LY309887) [Wang 2015]
Inhibitors (-) in Homo sapiens: (2S)-2-(((5-(2-((6S)-2-amino-4-oxo-1,6,7,8-tetrahydropyrimido[5,4-b]-[1,4]thiazin-6-yl)ethyl)thiophene-2-yl)carbonyl)amino)-pentanedioic acid (AG2034) [Wang 2015]; (S)-2-(5-(3-(2-amino-4-oxo-4,7-dihydro-3H-pyrrolo[2,3-d]-pyrimidin-5-yl)propyl)thiophene-2-carboxamido)pentanedioic acid [Wang 2015]; (S)-2-(5-(4-(2-amino-4-oxo-4,7-dihydro-3H-pyrrolo[2,3-d]-pyrimidin-5-yl)butyl)thiophene-2-carboxamido)pentanedioic acid [Wang 2015]; (S)-2-(5-(5-(2-amino-4-oxo-4,7-dihydro-3H-pyrrolo[2,3-d]-pyrimidin-5-yl)pentyl)thiophene-2-carboxamido)pentanedioic acid [Wang 2015]; (S)-2-(5-(6-(2-amino-4-oxo-4,7-dihydro-3H-pyrrolo[2,3-d]-pyrimidin-5-yl)hexyl)thiophene-2-carboxamido)pentanedioic acid (lometrexol, LMTX) [Wang 2015]; design and synthesis of a series of 5-substituted thiopheneyl pyrrolo[2,3-d]pyrimidines with varying chain lengths (n = 1-6). The compounds show dual inhibition of both glycinamide ribonucleotide formyltransferase and 5-aminoimidazole-4-carboxamide ribonucleotide formyltransferase, analysis of the unique structure-activity relationship for transport and dual target inhibition, molecular modeling and computational studies using crystal structure of human GARFTase at 1.60 A resolution, PDB ID 4EW2, overview [Wang 2015]; N-([5-[3-(2-amino-4-oxo-4,7-dihydro-3H-pyrrolo[2,3-d]pyrimidin-6-yl)propyl]thiophen-2-yl]carbonyl)-L-glutamic acid [Wang 2015]; N-([5-[4-(2-amino-4-oxo-4,7-dihydro-3H-pyrrolo[2,3-d]pyrimidin-6-yl)butyl]thiophen-2-yl]carbonyl)-L-glutamic acid [Wang 2015]; N-[4-[3-(2-amino-4-oxo-4,7-dihydro-3H-pyrrolo[2,3-d]pyrimidin-6-yl)propyl]benzoyl]-L-glutamic acid [Wang 2015]; N-[4-[4-(2-amino-4-oxo-4,7-dihydro-3H-pyrrolo[2,3-d]pyrimidin-6-yl)butyl]benzoyl]-L-glutamic acid [Wang 2015, Deis 2016]; N-[4-[4-(2-amino-4-oxo-4,7-dihydro-3H-pyrrolo[2,3-d]pyrimidin-6-yl)butyl]thiophene-2-carbonyl]-L-glutamic acid [Deis 2016]; N-[5-[3-(2-amino-4-oxo-4,7-dihydro-3H-pyrrolo[2,3-d]pyrimidin-6-yl)propyl]thiophene-2-carbonyl]-L-glutamic acid [Deis 2016]; N-[5-[4-(2-amino-4-oxo-4,7-dihydro-3H-pyrrolo[2,3-d]pyrimidin-6-yl)butyl]thiophene-2-carbonyl]-L-glutamic acid [Deis 2016]; N-[7-(2-amino-4-oxo-4,7-dihydro-3H-pyrrolo[2,3-d]pyrimidin-6-yl)heptanoyl]-D-glutamic acid [Deis 2016]; N-[8-(2-amino-4-oxo-4,7-dihydro-3H-pyrrolo[2,3-d]pyrimidin-6-yl)octanoyl]-D-glutamic acid [Deis 2016]; (S)-2-[2-[2-(2-amino-4-oxo-4,7-dihydro-3H-pyrrolo [2,3-d]pyrimidin-6-yl)-acetylamino]-acetylamino]-pentanedioic acid [Xing 2017]; (S)-2-[3-[2-(2-amino-4-oxo-4,7-dihydro-3H-pyrrolo [2,3-d]pyrimidin-6-yl)-acetylamino]-propionylamino]-pentanedioic acid [Xing 2017]
Inhibitors (-) in Homo sapiens: (S)-2-[4-[2-(2-amino-4-oxo-4,7-dihydro-3H-pyrrolo [2,3-d]pyrimidin-6-yl)-acetylamino]-benzoylamino]-pentanedioic acid [Xing 2017]; (S)-2-[4-[2-(2-amino-4-oxo-4,7-dihydro-3H-pyrrolo [2,3-d]pyrimidin-6-yl)-acetylamino]-butyrylamino]-pentanedioic acid [Xing 2017]; (S)-2-[5-[2-(2-amino-4-oxo-4,7-dihydro-3H-pyrrolo [2,3-d]pyrimidin-6-yl)-acetylamino]-pentanoylamino]-pentanedioic acid [Xing 2017]; (S)-2-[6-[2-(2-amino-4-oxo-4,7-dihydro-3H-pyrrolo [2,3-d]pyrimidin-6-yl)-acetylamino]-hexanoylamino]-pentanedioic acid [Xing 2017]; methotrexate [Xing 2017]; 2,4-diamino-6-(3,4,5-trimethoxyanilino)-methylpyrido[3,2-d]pyrimidine (PY873) [Batool 2017]; 2,4-diamino-6-(3,4,5-trimethoxybenzyl)-5,6,7,8-tetrahydro-quinazoline (PY899) [Batool 2017]; 5-((4-carboxy-4-(4-(((2,4-diaminopyrido[3,2-d]pyrimidine-6-yl)methyl)amino)benzamido)butyl)carbamoyl)-isophthalic acid (iDIA) [Batool 2017]
Ki in Homo sapiens: 0.000015 mM for 10-(trifluoroacetyl)-5,10-dideazaacyclic-5,6,7,8-tetrahydrofolic acid [Zhang 2003]; 0.000065 mM for LY231514 pentaglutamate [Shi 1997]; 0.0093 mM for LY231514 monoglutamate [Shi 1997]; 0.000014 mM for 10-formyl-DDACTHF (26°C, pH 7.5) [Cheng 2005a]; 0.000015 mM for 10-CF3CO-DDACTHF (26°C, pH 7.5) [Cheng 2005a]; 0.00023 mM for 10-methanesulfonyl-DDACTHF (26°C, pH 7.5) [Cheng 2005a]; 0.00025 mM for 10-methylthio-DDACTHF (26°C, pH 7.5) [Cheng 2005a]; 0.00058 mM for 10-methanesulfonyl-5-DACTHF (26°C, pH 7.5) [Cheng 2005a]; 0.0017 mM for DDACTHF (26°C, pH 7.5) [Cheng 2005a, Chong 2005]; 0.000015 mM for 10-trifluoroacetyl-DDACTHF (26°C, pH 7.5) [Chong 2005]; 0.000056 mM for 4-carbamoyl-2-[4-[4-(2,4-diamino-6-oxo-1,6-dihydropyrimidin-5-yl)-1-(2,2,2-trifluoroacetyl)butyl]benzoylamino]butyric acid (26°C, pH 7.5) [Chong 2005]; 0.0048 mM for 4-carbamoyl-4-[4-[4-(2,4-diamino-6-oxo-1,6-dihydropyrimidin-5-yl)-1-(2,2,2-trifluoroacetyl)butyl]benzoylamino]butyric acid (26°C, pH 7.5) [Chong 2005]; 0.0005 mM for N-[4-[5-(2,4-diamino-6-oxo-1,6-dihydropyrimidin-5-yl)-2-(2,2,2-trifluoroacetyl)pentyl]benzoyl]-L-glutamic acid (26°C, pH 7.5) [Cheng 2005b]; 0.000014 mM for 10-formyl-DDACTHF [DeMartino 2008]; 0.000015 mM for 10-CF3CO-DDACTHF [DeMartino 2008]; 0.00003 mM for 10-CF3CO-DDACTHF [DeMartino 2008]; 0.00006 mM for N-[4-[2-[(6R)-2-amino-3,4,5,6,7,8-hexahydro-4-oxopyrido[2,3-d]pyrimidin-6-yl]ethyl]benzoyl]-L-glutamic acid [DeMartino 2008]; 0.00018 mM for N-([4-[(1S)-4-(2,4-diamino-6-oxo-1,6-dihydropyrimidin-5-yl)-1-(methylsulfanyl)butyl]phenyl]carbonyl)glutamic acid [DeMartino 2008]; 0.00021 mM for (S)-2-(((4R)-4-(2,4-diamino-6-oxo-1,6-dihydropyrimidin-5-yl)-1-(methylthio)butyl)benzamido)pentanedioic acid [DeMartino 2008]; 0.00025 mM for 10-methylthio-DDACTHF [DeMartino 2008]; 0.00085 mM for N-([4-[(1R)-4-(2,4-diamino-6-oxo-1,6-dihydropyrimidin-5-yl)-1-methoxybutyl]phenyl]carbonyl)glutamic acid [DeMartino 2008]; 0.0011 mM for N-([4-[(1R)-4-(2,4-diamino-6-oxo-1,6-dihydropyrimidin-5-yl)-1-hydroxybutyl]phenyl]carbonyl)glutamic acid [DeMartino 2008]; 0.0011 mM for (S)-2-(4-(2-(3-(2,4-diamino-6-oxo-1,6-dihydropyrimidin-5-yl)propyl)-1,3-dithian-2-yl)benzamido)pentanedioic acid [DeMartino 2008]; 0.0012 mM for (S)-2-(4((S)-4-(2,4-diamino-6-oxo-1,6-dihydropyrimidin-5-yl)-1-methoxybutyl)benzamido)pentanedioic acid [DeMartino 2008]; 0.0014 mM for (S)-2-(4((S)-4-(2,4-diamino-6-oxo-1,6-dihydropyrimidin-5-yl)-1-hydroxybutyl)benzamido)pentanedioic acid [DeMartino 2008]
Ki in Homo sapiens: 0.0017 mM for DDACTHF [DeMartino 2008]; 0.000005-0.00005 mM for N-[(5-[2-[(6S)-2-amino-4-oxo-4,6,7,8-tetrahydro-3H-pyrimido[5,4-b][1,4]thiazin-6-yl]ethyl]thiophen-2-yl)carbonyl]glutamic acid (pH and temperature not specified in the publication) [Connelly 2013]; 0.000005-0.00005 mM for N-[(5-[2-[(6R)-2-amino-4-oxo-3,4,5,6,7,8-hexahydropyrido[2,3-d]pyrimidin-6-yl]ethyl]thiophen-2-yl)carbonyl]glutamic acid (pH and temperature not specified in the publication) [Connelly 2013]; 0.000005-0.00005 mM for N-[(5-[2-[(6R)-2-amino-4-oxo-3,4,5,6,7,8-hexahydropyrido[2,3-d]pyrimidin-6-yl]ethyl]-4-methylthiophen-2-yl)carbonyl]glutamic acid (pH and temperature not specified in the publication) [Connelly 2013]; 0.00018 mM for N-[4-[(1S)-4-(2,4-diamino-6-oxo-1,6-dihydropyrimidin-5-yl)-1-(methylsulfanyl)butyl]benzoyl]glutamic acid (pH and temperature not specified in the publication) [Connelly 2013]; 0.00021 mM for N-[4-[(1R)-4-(2,4-diamino-6-oxo-1,6-dihydropyrimidin-5-yl)-1-(methylsulfanyl)butyl]benzoyl]glutamic acid (pH and temperature not specified in the publication) [Connelly 2013]; 0.000007 mM for N-[4-[4-(2-amino-4-oxo-4,7-dihydro-3H-pyrrolo[2,3-d]pyrimidin-6-yl)butyl]thiophene-2-carbonyl]-L-glutamic acid (at pH 7.5 and 37°C) [Deis 2016]; 0.000009 mM for N-[4-[4-(2-amino-4-oxo-4,7-dihydro-3H-pyrrolo[2,3-d]pyrimidin-6-yl)butyl]thiophene-2-carbonyl]-L-glutamic acid (at pH 7.5 and 37°C) [Deis 2016]; 0.000017 mM for N-[4-[4-(2-amino-4-oxo-4,7-dihydro-3H-pyrrolo[2,3-d]pyrimidin-6-yl)butyl]benzoyl]-L-glutamic acid (at pH 7.5 and 37°C) [Deis 2016]; 0.000022 mM for N-[5-[4-(2-amino-4-oxo-4,7-dihydro-3H-pyrrolo[2,3-d]pyrimidin-6-yl)butyl]thiophene-2-carbonyl]-L-glutamic acid (at pH 7.5 and 37°C) [Deis 2016]; 0.000067 mM for N-[7-(2-amino-4-oxo-4,7-dihydro-3H-pyrrolo[2,3-d]pyrimidin-6-yl)heptanoyl]-D-glutamic acid (at pH 7.5 and 37°C) [Deis 2016]; 0.000068 mM for N-[5-[3-(2-amino-4-oxo-4,7-dihydro-3H-pyrrolo[2,3-d]pyrimidin-6-yl)propyl]thiophene-2-carbonyl]-L-glutamic acid (at pH 7.5 and 37°C) [Deis 2016]; 0.000099 mM for N-[8-(2-amino-4-oxo-4,7-dihydro-3H-pyrrolo[2,3-d]pyrimidin-6-yl)octanoyl]-D-glutamic acid (at pH 7.5 and 37°C) [Deis 2016]; 0.001067 mM for N-[4-[4-(2-amino-4-oxo-3,4-dihydrothieno[2,3-d]pyrimidin-6-yl)butyl]benzoyl]-L-glutamic acid (at pH 7.5 and 37°C) [Deis 2016]; 0.0067 mM for 2,4-diamino-6-(3,4,5-trimethoxyanilino)-methylpyrido[3,2-d]pyrimidine (pH and temperature not specified in the publication) [Batool 2017]; 0.02754 mM for 2,4-diamino-6-(3,4,5-trimethoxybenzyl)-5,6,7,8-tetrahydro-quinazoline (pH and temperature not specified in the publication) [Batool 2017]
Ki in Homo sapiens: 0.04218 mM for 5-((4-carboxy-4-(4-(((2,4-diaminopyrido[3,2-d]pyrimidine-6-yl)methyl)amino)benzamido)butyl)carbamoyl)-isophthalic acid (pH and temperature not specified in the publication) [Batool 2017]

Enzyme: EC 2.1.2.2: phosphoribosylglycinamide formyltransferase.
Class: Transferases > Transferring one-carbon groups > Hydroxymethyl-, formyl- and related transferases
Synonyms: 2-amino-N-ribosylacetamide 5'-phosphate (glycinamide ribotide) transformylase, 2-amino-N-ribosylacetamide 5'-phosphate transformylase, 5,10-methenyltetrahydrofolate:2-amino-N-ribosylacetamide ribonucleotide transformylase, GAR formyltransferase, GAR synthetase, GAR TFase, GAR transformylase, GARFT, GARFTase, GART, GART synthetase, glycinamide ribonucleotide formyl transferase, glycinamide ribonucleotide formyltransferase, glycinamide ribonucleotide transformylase, glycinamide ribotide formyltransferase, N10-formyltetrahydrolate:2-amino-N-ribosylacetamide-5'-phosphate transformylase, phosphoribosylglycinamide formyltransferase, PurN, purN transformylase
BRENDA pathways: acetate fermentation; glycine metabolism; ornithine metabolism; purine metabolism; tetrahydrofolate metabolism
KEGG pathways: Biosynthesis of secondary metabolites; Methane metabolism; Microbial metabolism in diverse environments; One carbon pool by folate; Purine metabolism; Pyruvate metabolism; Taurine and hypotaurine metabolism
MetaCyc pathways: (S)-lactate fermentation to propanoate, acetate and hydrogen; 5-aminoimidazole ribonucleotide biosynthesis I; Bifidobacterium shunt; L-lysine fermentation to acetate and butanoate; acetate and ATP formation from acetyl-CoA I; acetylene degradation (anaerobic); ethanolamine utilization; gallate degradation III (anaerobic); glycine degradation (reductive Stickland reaction); lactate fermentation to acetate, CO2 and hydrogen (Desulfovibrionales); methanogenesis from acetate; mixed acid fermentation; purine nucleobases degradation I (anaerobic); purine nucleobases degradation II (anaerobic); pyruvate fermentation to acetate II; pyruvate fermentation to acetate IV; reductive glycine pathway of autotrophic CO2 fixation; superpathway of fermentation (Chlamydomonas reinhardtii); tetrahydrofolate salvage from 5,10-methenyltetrahydrofolate
Protein in Homo sapiens: human [Caperelli 1992, Chen 1992, Inglese 1990, Caperelli 1989, Warren 1996, Sanghani 1997, Caperelli 1997, Antle 1999, Habeck 1994, Shim 1998, Gooljarsingh 2001]; GART (P22102) [Zhang 2003, Connelly 2013, Liu 2015, Cong 2014, Mitchell-Ryan 2013, Wang 2013, Wang 2015, Liu 2014a, Batool 2017]; studied in [Shi 1997, Lee 2003, Manieri 2007, Deng 2008, DeMartino 2008, McGuire 2009, Deng 2009, Deis 2016, Xing 2017]; recombinant [Cheng 2005a, Chong 2005, Cheng 2005b]; GART (P22102) (enzymes displays phosphoribosylamine-glycine ligase activity, phosphoribosylformylglycinamidine cyclo-ligase activity and phosphoribosylglycinamide formyltransferase activity, cf. EC 6.3.4.13) [Liu 2014b]

References:
[Caperelli 1992] Caperelli, C.A.; Liu, D. Carbocyclic substrates for de novo purine biosynthesis. Enantiospecific synthesis and enantiospecificity of enzymatic utilization (1992), J. Biol. Chem., 267, 9783-9787.
[Chen 1992] Chen, P.; Schulze-Gahmen, U.; Stura, E.A.; Inglese, J.; Johnson, D.L.; Marolewski, A.; Benkovic, S.J.; Wilson, I.A. Crystal structure of glycinamide ribonucleotide transformylase from Escherichia coli at 3.0 A resolution (1992), J. Mol. Biol., 227, 283-292.
[Inglese 1990] Inglese, J.; Johnson, D.L.; Shiau, A.; Smith, J.M.; Benkovic, S.J. Subcloning, characterization, and affinity labeling of Escherichia coli glycinamide ribonucleotide transformylase (1990), Biochemistry, 29, 1436-1443.
[Caperelli 1989] Caperelli, C.A. Mammalian glycinamide ribonucleotide transformylase. Kinetic mechanism and associated de novo purine biosynthesis activities (1989), J. Biol. Chem., 264, 5053-5057.
[Warren 1996] Warren, M.S.; Marolewski, A.E.; Benkovic, S.J. A rapid screen of active site mutants in glycinamide ribonucleotide transformylase (1996), Biochemistry, 35, 8855-8862.
[Sanghani 1997] Sanghani, S.P.; Moran, R.G. Tight binding of folate substrates and inhibitors to recombinant mouse glycinamide ribonucleotide formyltransferase (1997), Biochemistry, 36, 10506-10516.
[Caperelli 1997] Caperelli, C.A.; Giroux, E.L. The human glycinamide ribonucleotide transformylase domain: purification, characterization, and kinetic mechanism (1997), Arch. Biochem. Biophys., 341, 98-103.
[Antle 1999] Antle, V.D.; Donat, N.; Hua, M.; Liao, P.L.; Vince, R.; Caperelli, C.A. Substrate specificity of human glycinamide ribonucleotide transformylase (1999), Arch. Biochem. Biophys., 370, 231-235.
[Habeck 1994] Habeck, L.L.; Leitner, T.A.; Shackelford, K.A.; Gossett, L.S.; Schultz, R.M.; Andis, S.L.; Shih, C.; Grindey, G.B.; Mendelsohn, L.G. A novel class of monoglutamated antifolates exhibits tight-binding inhibition of human glycinamide ribonucleotide formyltransferase and potent activity against solid tumors (1994), Cancer Res., 54, 1021-1026.
[Shim 1998] Shim, J.H.; Benkovic, S.J. Evaluation of the kinetic mechanism of Escherichia coli glycinamide ribonucleotide transformylase (1998), Biochemistry, 37, 8776-8782.
[Gooljarsingh 2001] Gooljarsingh, L.T.; Ramcharan, J.; Gilroy, S.; Benkovic, S.J. Localization of GAR transformylase in Escherichia coli and mammalian cells (2001), Proc. Natl. Acad. Sci. USA, 98, 6565-6570.
[Zhang 2003] Zhang, Y.; Desharnais, J.; Marsilje, T.H.; Li, C.; Hedrick, M.P.; Gooljarsingh, L.T.; Tavassoli, A.; Benkovic, S.J.; Olson, A.J.; Boger, D.L.; Wilson, I.A. Rational design, synthesis, evaluation, and crystal structure of a potent inhibitor of human GAR Tfase: 10-(trifluoroacetyl)-5,10-dideazaacyclic-5,6,7,8-tetrahydrofolic acid (2003), Biochemistry, 42, 6043-6056.
[Shi 1997] Shi, C.; Chen, V.J.; et.al. LY231514, a pyrrolo[2,3-d]pyrimidine-based antifolate that inhibits multiple folate-requiring enzymes (1997), Cancer Res., 57, 1116-1123.
[Lee 2003] Lee, S.G.; Lutz, S.; Benkovic, S.J. On the structural and functional modularity of glycinamide ribonucleotide formyltransferases (2003), Protein Sci., 12, 2206-2214.
[Cheng 2005a] Cheng, H.; Chong, Y.; Hwang, I.; Tavassoli, A.; Zhang, Y.; Wilson, I.A.; Benkovic, S.J.; Boger, D.L. Design, synthesis, and biological evaluation of 10-methanesulfonyl-DDACTHF, 10-methanesulfonyl-5-DACTHF, and 10-methylthio-DDACTHF as potent inhibitors of GAR Tfase and the de novo purine biosynthetic pathway (2005), Bioorg. Med. Chem., 13, 3577-3585.
[Chong 2005] Chong, Y.; Hwang, I.; Tavassoli, A.; Zhang, Y.; Wilson, I.A.; Benkovic, S.J.; Boger, D.L. Synthesis and biological evaluation of alpha- and gamma-carboxamide derivatives of 10-CF3CO-DDACTHF (2005), Bioorg. Med. Chem., 13, 3587-3592.
[Cheng 2005b] Cheng, H.; Hwang, I.; Chong, Y.; Tavassoli, A.; Webb, M.E.; Zhang, Y.; Wilson, I.A.; Benkovic, S.J.; Boger, D.L. Synthesis and biological evaluation of N-[4-[5-(2,4-diamino-6-oxo-1,6-dihydropyrimidin-5-yl)-2-(2,2,2-trifluoroacetyl)pentyl]benzoyl]-L-glutamic acid as a potential inhibitor of GAR Tfase and the de novo purine biosynthetic pathway (2005), Bioorg. Med. Chem., 13, 3593-3599.
[Manieri 2007] Manieri, W.; Moore, M.E.; Soellner, M.B.; Tsang, P.; Caperelli, C.A. Human glycinamide ribonucleotide transformylase: active site mutants as mechanistic probes (2007), Biochemistry, 46, 156-163.
[Deng 2008] Deng, Y.; Wang, Y.; Cherian, C.; Hou, Z.; Buck, S.A.; Matherly, L.H.; Gangjee, A. Synthesis and discovery of high affinity folate receptor-specific glycinamide ribonucleotide formyltransferase inhibitors with antitumor activity (2008), J. Med. Chem., 51, 5052-5063.
[DeMartino 2008] DeMartino, J.K.; Hwang, I.; Connelly, S.; Wilson, I.A.; Boger, D.L. Asymmetric synthesis of inhibitors of glycinamide ribonucleotide transformylase (2008), J. Med. Chem., 51, 5441-5448.
[McGuire 2009] McGuire, J.J.; Haile, W.H. Metabolism-blocked antifolates as potential anti-rheumatoid arthritis agents: 4-amino-4-deoxy-5,8,10-trideazapteroyl-D,L-4-methyleneglutamic acid (CH-1504) and its analogs (2009), Biochem. Pharmacol., 77, 1161-1172.
[Deng 2009] Deng, Y.; Zhou, X.; Kugel Desmoulin, S.; Wu, J.; Cherian, C.; Hou, Z.; Matherly, L.H.; Gangjee, A. Synthesis and biological activity of a novel series of 6-substituted thieno[2,3-d]pyrimidine antifolate inhibitors of purine biosynthesis with selectivity for high affinity folate receptors over the reduced folate carrier and proton-coupled folate transpo (2009), J. Med. Chem., 52, 2940-2951.
[Connelly 2013] Connelly, S.; DeMartino, J.K.; Boger, D.L.; Wilson, I.A. Biological and structural evaluation of 10R- and 10S-methylthio-DDACTHF reveals a new role for sulfur in inhibition of glycinamide ribonucleotide transformylase (2013), Biochemistry, 52, 5133-5144.
[Liu 2015] Liu, Y.; Zhang, C.; Zhang, H.; Li, M.; Yuan, J.; Zhang, Y.; Zhou, J.; Guo, H.; Zhao, L.; Du, Y.; Wang, L.; Ren, L. Synthesis and antitumor activity of a novel series of 6-substituted pyrrolo[2,3-d]pyrimidines as potential nonclassical antifolates targeting both thymidylate and purine nucleotide biosynthesis (2015), Eur. J. Med. Chem., 93, 142-155.
[Cong 2014] Cong, X.; Lu, C.; Huang, X.; Yang, D.; Cui, X.; Cai, J.; Lv, L.; He, S.; Zhang, Y.; Ni, R. Increased expression of glycinamide ribonucleotide transformylase is associated with a poor prognosis in hepatocellular carcinoma, and it promotes liver cancer cell proliferation (2014), Hum. Pathol., 45, 1370-1378.
[Mitchell-Ryan 2013] Mitchell-Ryan, S.; Wang, Y.; Raghavan, S.; Ravindra, M.P.; Hales, E.; Orr, S.; Cherian, C.; Hou, Z.; Matherly, L.H.; Gangjee, A. Discovery of 5-substituted pyrrolo[2,3-d]pyrimidine antifolates as dual-acting inhibitors of glycinamide ribonucleotide formyltransferase and 5-aminoimidazole-4-carboxamide ribonucleotide formyltransferase in de novo purine nucleotide biosynthesis: Implications of inhibiting 5-aminoimidazole-4-carboxamide ribonucleotide formyltransferase to AMPK activation and anti-tumor activity (2013), J. Med. Chem., 56, 10016-10032.
[Wang 2013] Wang, Y.; Cherian, C.; Orr, S.; Mitchell-Ryan, S.; Hou, Z.; Raghavan, S.; Matherly, L.H.; Gangjee, A. Tumor-targeting with novel non-benzoyl 6-substituted straight chain pyrrolo[2,3-d]pyrimidine antifolates via cellular uptake by folate receptor alpha and inhibition of de novo purine nucleotide biosynthesis (2013), J. Med. Chem., 56, 8684-8695.
[Wang 2015] Wang, Y.; Mitchell-Ryan, S.; Raghavan, S.; George, C.; Orr, S.; Hou, Z.; Matherly, L.H.; Gangjee, A. Novel 5-substituted pyrrolo[2,3-d]pyrimidines as dual inhibitors of glycinamide ribonucleotide formyltransferase and 5-aminoimidazole-4-carboxamide ribonucleotide formyltransferase and as potential antitumor agents (2015), J. Med. Chem., 58, 1479-1493.
[Liu 2014a] Liu, X.; Ding, Z.; Liu, Y.; Zhang, J.; Liu, F.; Wang, X.; He, X.; Cui, G.; Wang, D. Glycinamide ribonucleotide formyl transferase is frequently overexpressed in glioma and critically regulates the proliferation of glioma cells (2014), Pathol. Res. Pract., 210, 256-263.
[Liu 2014b] Liu, X.; Ding, Z.; Liu, Y.; Zhang, J.; Liu, F.; Wang, X.; He, X.; Cui, G.; Wang, D. Glycinamide ribonucleotide formyl transferase is frequently overexpressed in glioma and critically regulates the proliferation of glioma cells (2014), Pathol. Res. Pract., 210, 256-263 .
[Deis 2016] Deis, S.M.; Doshi, A.; Hou, Z.; Matherly, L.H.; Gangjee, A.; Dann, C.E. Structural and enzymatic analysis of tumor-targeted antifolates that inhibit glycinamide ribonucleotide formyltransferase (2016), Biochemistry, 55, 4574-4582 .
[Xing 2017] Xing, R.; Zhang, H.; Yuan, J.; Zhang, K.; Li, L.; Guo, H.; Zhao, L.; Zhang, C.; Li, S.; Gao, T.; Liu, Y.; Wang, L. Novel 6-substituted benzoyl and non-benzoyl straight chain pyrrolo[2,3-d]pyrimidines as potential antitumor agents with multitargeted inhibition of TS, GARFTase and AICARFTase (2017), Eur. J. Med. Chem., 139, 531-541 .
[Batool 2017] Batool, S.; Nawaz, M.S.; Mushtaq, G.; Parvaiz, F.; Kamal, M.A. In silico analysis of glycinamide ribonucleotide transformylase inhibition by PY873, PY899 and DIA (2017), Saudi J. Biol. Sci., 24, 1155-1161 .